Organism: Chlorobium phaeobacteroides (strain BS1)

Sub-pathway: L-threonine from L-aspartate
Step 4 of 5: Homoserine kinase, gene thrB (Cphamn1_0296), UniProt B3EL38, EC 2.7.1.39
  L-homoserine + ATP = O-phospho-L-homoserine + ADP + H(+) [RHEA:13985]
  Location: Cytoplasm
  Evidence for the pathway: by sequence model

Pathway: L-threonine biosynthesis (amino-acid biosynthesis) in Chlorobium phaeobacteroides (strain BS1).
